Pathway: coenzyme A biosynthesis
Organism: Helicobacter acinonychis (strain Sheeba)

Class: Cofactor biosynthesis

Sub-pathway: CoA from (R)-pantothenate
Step 4 of 5: Phosphopantetheine adenylyltransferase, gene coaD (Hac_1735), UniProt Q17V95, EC 2.7.7.3
  (R)-4'-phosphopantetheine + ATP + H(+) = 3'-dephospho-CoA + diphosphate [RHEA:19801]
  Cofactors: Mg(2+)
  Location: Cytoplasm
  Evidence for the pathway: by sequence model
